Exodeoxyribonuclease 10 (exoX, b1844, UniProt P0AEK0)

Organism: Escherichia coli K-12 MG1655
EC: 3.1.11.-
General function: nucleic acid phosphodiester bond hydrolysis
Specific function: Capable of degrading both single-strand and double-strand DNA with 3' to 5' polarity. Has higher affinity for ssDNA ends than for dsDNA.

Gene Ontology:
Function: 3'-5' exonuclease activity; mismatch repair; nucleic acid binding; nucleic acid phosphodiester bond hydrolysis